A KEGG ortholog group

Pathways:
Viral replication (map03240)
Virion - Flavivirus and Alphavirus (map03264)

Functional classification:
KEGG Orthology (KO) > Brite Hierarchies > Viral protein families > Viral proteins
Viral proteins > +ssRNA viruses > Flavivirus

Name of this ortholog: Flavivirus serine protease subunit NS2B
KEGG ortholog K25329
Symbol: NS2B

References:
Shiryaev SA et al. Characterization of the Zika virus two-component NS2B-NS3 protease and structure-assisted identification of allosteric small-molecule antagonists. Antiviral Res 143:218-229 (2017) PMID:28461069
